Pathway figure: Histone lactylation in cancer
Paper: New insights into the roles of lactylation in cancer. Yajun Zhu, et al. Front Pharmacol. 2024;15(NA). PMC11534861, F2
Candidate Homo sapiens genes, from OCR of the figure and alias matching: PER1, TP53, GPR37, LDHA, BZW2, IDH3G

Caption: The role of histone lactylation in cancer. H3K18la upregulates the expression of YTHDF, which promoting the degradation of PER1 and TP53, leading to the tumorigenesis; Downregulated CircXRN2 activates the Hippo signaling pathway and promotes tumor progression by inhibiting H3K18 lactylation; Lipopolysaccharide induces lactylation of LINC00152 and promotes the metastasis of tumor; Inactive von Hippel-Lindau promotes cancer progression by activating PDGFRβ through histone lactylation; GPR37 upregulates the expression of LDHA via Hippo signaling pathway, resulting in increasing H3K18la levels in tumors and promoting the metastasis of cancer cells
